EC 5.4.99.15: (1->4)-alpha-D-Glucan 1-alpha-D-glucosylmutase (BRENDA) (part 2 of 3)
Reaction: 4-[(1->4)-alpha-D-glucosyl]n-1-D-glucose = 1-alpha-D-[(1->4)-alpha-D-glucosyl]n-1-alpha-D-glucopyranoside

kcat/KM:
- 0.31 mM-1 s-1 for maltopentaose (pH 5, 60°C, mutant enzyme R614A); Saccharolobus solfataricus [Tseng 2014]
- 0.31 mM-1 s-1 for maltopentaose (pH 5.0, 60°C, mutant enzyme R614A); Saccharolobus solfataricus [Tseng 2014]
- 0.7 mM-1 s-1 for maltopentaose (pH 5, 60°C, mutant enzyme D411A); Saccharolobus solfataricus [Tseng 2014]
- 0.7 mM-1 s-1 for maltopentaose (pH 5.0, 60°C, mutant enzyme D411A); Saccharolobus solfataricus [Tseng 2014]
- 0.71 mM-1 s-1 for maltopentaose (pH 5, 60°C, mutant enzyme D610A); Saccharolobus solfataricus [Tseng 2014]
- 0.71 mM-1 s-1 for maltopentaose (pH 5.0, 60°C, mutant enzyme D610A); Saccharolobus solfataricus [Tseng 2014]
- 28.3 mM-1 s-1 for maltopentaose (pH 5.0, 60°C, mutant enzyme V426T); Saccharolobus solfataricus [Tseng 2014]
- 28.8 mM-1 s-1 for maltopentaose (pH 5.0, 60°C, mutant enzyme P402Q); Saccharolobus solfataricus [Tseng 2014]
- 52.5 mM-1 s-1 for maltopentaose (pH 5.0, 60°C, mutant enzyme A406S); Saccharolobus solfataricus [Tseng 2014]
- 62.3 mM-1 s-1 for maltopentaose (pH 5, 60°C, wild-type enzyme); Saccharolobus solfataricus [Tseng 2014]
- 62.3 mM-1 s-1 for maltopentaose (pH 5.0, 60°C, wild-type enzyme); Saccharolobus solfataricus [Tseng 2014]

Specific activity:
- 0.51 U/ml and 0.56 U/ml with maltodextrin and maltopentaose as substrates; Sulfurisphaera tokodaii [Zhao 2018]
- maximum MTSase activity of crude enzyme expressed in Escherichia coli and Pichia pastoris strains reaches 31.6 and 133.0 U/ml, respectively; Sulfolobus acidocaldarius [Han 2017]
- 106.5 µmol/min/mg (purified recombinant enzyme SP3.5, expressed in Pichia pastoris, pH 5.5, 60°C); Sulfolobus acidocaldarius [Han 2017]
- 116.5 µmol/min/mg (purified recombinant enzyme, expressed in Escherichia coli, pH 5.5, 60°C); Sulfolobus acidocaldarius [Han 2017]
- 14.4 µmol/min/mg (recombinant enzyme, after 45.5fold purification, at 70°C); Saccharolobus solfataricus [Cimini 2008]
- 19 µmol/min/mg (pH 5.0, 75°C, substrate: maltohexaose); Saccharolobus solfataricus [Fang 2004]
- 192 µmol/min/mg; Saccharolobus solfataricus [Kato 1996a]
- 203 µmol/min/mg; Arthrobacter sp. [Nakada 1995]
- 550 µmol/min/mg (pH 5.5, 75°C); Saccharolobus shibatae [Di Lernia 1998]
- 80.8 µmol/min/mg; Sulfolobus acidocaldarius [Nakada 1996]

Function:
- physiological function (key enzyme in the synthesis of trehalose); Saccharolobus solfataricus [Tseng 2014]

Expression:
- up-regulated (the expression of MTS is upregulated during drought stress); Nostoc flagelliforme [Wu 2010]

Source tissue:
- 10fold increase of enzyme activity in soybean nodules infected with Bradyrhizobium japonicum compared to bacterial culture; Bradyrhizobium japonicum [Streeter 2006]
- 8fold increase of enzyme activity in soybean nodules infected with Bradyrhizobium elkanii compared to bacterial culture; Bradyrhizobium elkanii [Streeter 2006]
- cell culture (10fold increase of enzyme activity in soybean nodules infected with Bradyrhizobium japonicum compared to bacterial culture); Bradyrhizobium japonicum [Streeter 2006]
- cell culture (8fold increase of enzyme activity in soybean nodules infected with Bradyrhizobium elkanii compared to bacterial culture); Bradyrhizobium elkanii [Streeter 2006]
- filament; Nostoc flagelliforme [Shuangxiu 2011]

Variants:
- comparative study of maltooligosyltrehalose synthase from Sulfolobus acidocaldarius expressed in Pichia pastoris strain KM71 and Escherichia coli strain BL21(DE3) for enzyme production. Comparison of the effect of different promoters on MTSase expression in Pichia pastoris, two different expression vectors are investigated: pPIC3.5 K, which contains an inducible alcohol oxidase (AOX1) promoter, and pGAPZA, which contains a constitutive glyceraldehyde-3-phosphate dehydrogenase (GAP) promoter. The optimal pH, optimal temperature, pH stability, and temperature stability of MTSase expressed in different hosts are investigated and compared, overview. Both of the recombinant enzymes meet the demands of industrial trehalose production with respect to temperature stability; Sulfolobus acidocaldarius [Han 2017]
- overexpression of BvMTSH, a fusion gene for maltooligosyltrehalose synthase and maltooligosyltrehalose trehalohydrolase, enhances drought tolerance in transgenic Oryza sativa without growth inhibition. The transgenic pants show an abscisic acid-hyposensitive phenotype in the roots, phenotype, overview. Construction of the bifunctional in-frame fusion of maltooligosyltrehalose synthase and maltooligosyltrehalose trehalohydrolase from the nonpathogenic bacterium Brevibacterium helvolum under the control of the constitutive rice cytochrome c promoter (101MTSH) or the ABA-inducible Ai promoter (105MTSH). BvMTS converts maltooligosaccharides into maltooligosyltrehalose and BvMTH releases trehalose; Brevibacterium helvolum [Joo 2014]
- A406 (compared with wild-type enzyme, the hydrolysis:transglycosylation selectivity ratio is significantly increased); Saccharolobus solfataricus [Tseng 2014]
- A406S (the hydrolysis/transglycosylation selectivity ratio shows little change); Saccharolobus solfataricus [Tseng 2014]
- D228N (complete loss of both hydrolytic and transglycosylation activity); Sulfolobus acidocaldarius [Maruta 2006]
- D231A (significant decrease of both hydrolytic and transglycosylation activity); Sulfolobus acidocaldarius [Maruta 2006]
- D275A (about 50% and 40% decrease of hydrolytic and transglycosylation activity, resp.); Sulfolobus acidocaldarius [Maruta 2006]
- D394A (significant decrease of both hydrolytic and transglycosylation activity); Sulfolobus acidocaldarius [Maruta 2006]
- D411A (significant reductions in catalytic efficiency and increase in the transition-state energy); Saccharolobus solfataricus [Tseng 2014]
- D411A (significant reductions in catalytic efficiency, increase in the transition-state energy); Saccharolobus solfataricus [Tseng 2014]
- D443N (complete loss of both hydrolytic and transglycosylation activity); Sulfolobus acidocaldarius [Maruta 2006]
- D610A (significant reductions in catalytic efficiency and increase in the transition-state energy); Saccharolobus solfataricus [Tseng 2014]
- D610A (significant reductions in catalytic efficiency, increase in the transition-state energy); Saccharolobus solfataricus [Tseng 2014]
- E255Q (complete loss of both hydrolytic and transglycosylation activity); Sulfolobus acidocaldarius [Maruta 2006]
- E393A (complete loss of both hydrolytic and transglycosylation activity); Sulfolobus acidocaldarius [Maruta 2006]
- F206W (significant decrease in transglycosylation activity); Saccharolobus solfataricus [Fang 2007]
- F206Y (significant decrease in transglycosylation activity); Saccharolobus solfataricus [Fang 2007]
- F207Y (significant decrease in transglycosylation activity); Saccharolobus solfataricus [Fang 2007]
- F405M (catalytic activity comparable to wild-type); Saccharolobus solfataricus [Fang 2007]
- F405S (depending on substrate, 29-97% of wild-type transglycosylation efficiency, hydrolytic activity is 16% of wild-type); Saccharolobus solfataricus [Fang 2007]
- F405W (catalytic activity slightly lower than wild-type); Saccharolobus solfataricus [Fang 2007]
- F405Y (decreased ratio of hydrolysis to transglycosylation); Saccharolobus solfataricus [Fang 2007]
- F405Y (mutation located near subsite +1 constructed to alter enzyme selectivity. Catalytic efficiency for transglycosylation reaction is similar to wild-type, for hydrolysis somewhat lower than wild-type); Saccharolobus solfataricus [Fang 2006]
- H229N (complete loss of both hydrolytic and transglycosylation activity); Sulfolobus acidocaldarius [Maruta 2006]
- K256T (significant decrease of both hydrolytic and transglycosylation activity); Sulfolobus acidocaldarius [Maruta 2006]
- K390A (increase in hydrolytic, decrease in transglycosylation activity); Sulfolobus acidocaldarius [Maruta 2006]
- K390E (increase in hydrolytic, decrease in transglycosylation activity); Sulfolobus acidocaldarius [Maruta 2006]
- K390H (increase in hydrolytic, decrease in transglycosylation activity); Sulfolobus acidocaldarius [Maruta 2006]
- K390Q (increase in hydrolytic, decrease in transglycosylation activity); Sulfolobus acidocaldarius [Maruta 2006]
- K390R (increase in hydrolytic, decrease in transglycosylation activity); Sulfolobus acidocaldarius [Maruta 2006]
- K390T (increase in hydrolytic, decrease in transglycosylation activity); Sulfolobus acidocaldarius [Maruta 2006]
- K390T (increase in hydrolytic, significant decrease in transglycosylation activity); Sulfolobus acidocaldarius [Maruta 2006]
- K390W (complete loss of transglycosylation activity, increase in hydrolytic activity); Sulfolobus acidocaldarius [Maruta 2006]
- K390W/K445W (complete loss of transglycosylation activity, 40% decrease in hydrolytic activity); Sulfolobus acidocaldarius [Maruta 2006]
- K445A (increase in hydrolytic, decrease in transglycosylation activity); Sulfolobus acidocaldarius [Maruta 2006]
- K445E (increase in hydrolytic, decrease in transglycosylation activity); Sulfolobus acidocaldarius [Maruta 2006]
- K445H (increase in hydrolytic, decrease in transglycosylation activity); Sulfolobus acidocaldarius [Maruta 2006]
- K445Q (increase in hydrolytic, decrease in transglycosylation activity); Sulfolobus acidocaldarius [Maruta 2006]
- K445R (increase in hydrolytic, decrease in transglycosylation activity); Sulfolobus acidocaldarius [Maruta 2006]
- K445T (increase in hydrolytic, significant decrease in transglycosylation activity); Sulfolobus acidocaldarius [Maruta 2006]
- K445W (complete loss of transglycosylation activity, increase in hydrolytic activity); Sulfolobus acidocaldarius [Maruta 2006]
- P402 (compared with wild-type enzyme, the hydrolysis:transglycosylation selectivity ratio is significantly decreased); Saccharolobus solfataricus [Tseng 2014]
- P402Q (the hydrolysis/transglycosylation selectivity ratio is significantly decreased); Saccharolobus solfataricus [Tseng 2014]
- R192A (about 50% and 40% decrease of hydrolytic and transglycosylation activity, resp.); Sulfolobus acidocaldarius [Maruta 2006]
- R402S (about 30% decrease of both hydrolytic and transglycosylation activity); Sulfolobus acidocaldarius [Maruta 2006]
- R614A (significant reductions in catalytic efficiency and increase in the transition-state energy); Saccharolobus solfataricus [Tseng 2014]
- R614A (significant reductions in catalytic efficiency, increase in the transition-state energy); Saccharolobus solfataricus [Tseng 2014]
- up (enzyme expression, as well as accumulations of both trehalose and especially sucrose in filaments, are upregulated significantly under dehydration stress, NaCl stress, and high temperature-drought stress); Nostoc flagelliforme [Shuangxiu 2011]
- V426 (little change in hydrolysis:transglycosylation selectivity ratio); Saccharolobus solfataricus [Tseng 2014]
- Y274S (significant decrease of both hydrolytic and transglycosylation activity); Sulfolobus acidocaldarius [Maruta 2006]
- Y290F (mutation located near subsite +1 constructed to alter enzyme selectivity. Catalytic efficiency for hydrolysis and transglycosylation reaction are 6.6 and 5.6% resp., of wild-type); Saccharolobus solfataricus [Fang 2006]
- Y367F (mutation located near subsite +1 constructed to alter enzyme selectivity. Catalytic efficiency for hydrolysis and transglycosylation reaction are about half of wild-type); Saccharolobus solfataricus [Fang 2006]
- Y400S (about 25% and 20% decrease of hydrolytic and transglycosylation activity, resp.); Sulfolobus acidocaldarius [Maruta 2006]
- Y409F (mutation located near subsite +1 constructed to alter enzyme selectivity. Catalytic efficiency for hydrolysis is similar to wild-type, for transglycosylation reaction somewhat lower than wild-type); Saccharolobus solfataricus [Fang 2006]

Subunits:
- x * 70000, about, sequence calculation; Nostoc flagelliforme [Shuangxiu 2011]
- x * 74000, SDS-PAGE; Sulfolobus acidocaldarius, Saccharolobus shibatae [Nakada 1996, Chen 2000]
- x * 74000, recombinant enzyme, SDS-PAGE; Sulfolobus acidocaldarius [Han 2017]
- x * 76000, SDS-PAGE; Saccharolobus solfataricus [Kato 1996a, Kato 1999]
- x * 81000, SDS-PAGE; Arthrobacter sp. [Nakada 1995]
- x * 83600, recombinant His-tagged enzyme, SDS-PAGE; Sulfurisphaera tokodaii [Zhao 2018]
- x * 83800, calculated, x * 90000, SDS-PAGE; Metallosphaera hakonensis [Seo 2007]
- x * 86609, calculated from sequence; Saccharolobus solfataricus [Fang 2004]
- x * 87000, SDS-PAGE; Saccharolobus solfataricus [Fang 2004]
- monomer (1 * 80000, SDS-PAGE); Saccharolobus shibatae [Di Lernia 1998]

Molecular weight:
- 106600 Da (calculated from amino acid sequence); Nostoc flagelliforme [Wu 2010]
- 114000 Da (SDS-PAGE); Anabaena sp. [Asthana 2008]
- 125000 Da (His6-tagged enzyme, SDS-PAGE); Nostoc flagelliforme [Wu 2010]
- 150000 Da (MTSH fusion enzyme); Metallosphaera hakonensis [Seo 2008]
- 70000 Da (x * 70000, about, sequence calculation); Nostoc flagelliforme [Shuangxiu 2011]
- 74000 Da (x * 74000, SDS-PAGE); Sulfolobus acidocaldarius, Saccharolobus shibatae [Nakada 1996, Chen 2000]
- 76000 Da (x * 76000, SDS-PAGE); Saccharolobus solfataricus [Kato 1996a, Kato 1999]
- 80000 Da (gel filtration); Saccharolobus shibatae [Di Lernia 1998]
- 81000 Da (x * 81000, SDS-PAGE); Arthrobacter sp. [Nakada 1995]
- 83800 Da (x * 83800, calculated, x * 90000, SDS-PAGE); Metallosphaera hakonensis [Seo 2007]
- 86609 Da (x * 86609, calculated from sequence); Saccharolobus solfataricus [Fang 2004]
- 87000 Da (SDS-PAGE); Saccharolobus solfataricus [Cimini 2008]
- 87000 Da (x * 87000, SDS-PAGE); Saccharolobus solfataricus [Fang 2004]
- 90000 Da (x * 83800, calculated, x * 90000, SDS-PAGE); Metallosphaera hakonensis [Seo 2007]

pH optimum:
- 4.5; Saccharolobus shibatae [Di Lernia 1998]
- 5; Sulfolobus acidocaldarius, Metallosphaera hakonensis, Saccharolobus solfataricus [Gueguen 2001, Seo 2007, Fang 2004]
- 5 (assay at); Saccharolobus solfataricus [Tseng 2014]
- 5 (recombinant enzyme); Sulfurisphaera tokodaii [Zhao 2018]
- 5-5.5; Sulfolobus acidocaldarius [Nakada 1996]
- 5-6; Saccharolobus solfataricus [Kato 1996a, Kato 1996b, Kato 1999]
- 5-6 (MTSH fusion enzyme); Metallosphaera hakonensis [Seo 2008]
- 5.5 (assay at); Saccharolobus solfataricus, Saccharolobus shibatae [Kato 1996b, Di Lernia 1998]
- 5.5 (purified recombinant enzyme); Saccharolobus solfataricus [Cimini 2008]
- 5.5 (recombinant enzyme, SEB24 and SP3.5); Sulfolobus acidocaldarius [Han 2017]
- 7; Arthrobacter sp. [Nakada 1995]
- 7 (recombinant enzyme); Nostoc flagelliforme [Wu 2010]
- 7.5 (in 100 mM phosphate buffer); Actinoplanes sp. [Lee 2008]

pH range:
- both recombinant enzymes retain 80% relative activity after incubation at pH 4.0-7.5 for 24 h at 4°C. The pH stability of SEB24 over 24 h at pH 7.5-10.0 and 4°C is better than that of SP3.5, the relative activity of recombinant SEB24 is higher than that of recombinant SP3.5 from pH 3.5 to pH 5.5; Sulfolobus acidocaldarius [Han 2017]
- 4.3-6 (pH 4.3: about 75% of maximal activity, pH 6.0: about 80% of maximal activity); Saccharolobus solfataricus [Fang 2004]
- 5.5-8 (pH 5.5: about 80% of maximal activity, pH 8.0: about 60% of maximal activity); Arthrobacter sp. [Nakada 1995]
- 6-8; Nostoc flagelliforme [Wu 2010]

Temperature optimum:
- 40 °C; Arthrobacter sp. [Nakada 1995]
- 40 °C (in 100 mM phosphate buffer); Actinoplanes sp. [Lee 2008]
- 50 °C (recombinant enzyme); Nostoc flagelliforme [Wu 2010]
- 60 °C (assay at); Saccharolobus solfataricus [Kato 1996b, Tseng 2014]
- 70 °C; Metallosphaera hakonensis [Seo 2007]
- 70 °C (MTSH fusion enzyme); Metallosphaera hakonensis [Seo 2008]
- 70 °C (purified recombinant enzyme); Saccharolobus solfataricus [Cimini 2008]
- 70-80 °C; Saccharolobus solfataricus [Kato 1996a, Kato 1996b, Kato 1999]
- 75 °C; Sulfolobus acidocaldarius, Saccharolobus solfataricus [Nakada 1996, Gueguen 2001, Fang 2004]
- 75 °C (assay at); Saccharolobus shibatae [Di Lernia 1998]
- 75 °C (recombinant enzyme); Sulfurisphaera tokodaii [Zhao 2018]
- 75 °C (recombinant enzyme, SEB24 and SP3.5); Sulfolobus acidocaldarius [Han 2017]

Temperature range:
- 30-45 °C (30°C: about 80% of maximal activity, 45°C: about 85% of maximal activity); Arthrobacter sp. [Nakada 1995]
- 45-90 °C (45°C: about 60% of maximal activity, 90°C: about 55% of maximal activity); Saccharolobus solfataricus [Fang 2004]

pI:
- 5 (FPLC chromatofocusing); Saccharolobus shibatae [Di Lernia 1998]
- 6.1 (isoelectric focusing); Saccharolobus solfataricus [Kato 1999]

pH stability:
- 10-11 (purified recombinant enzyme, 75°C, 10 h, highly stable); Sulfurisphaera tokodaii [Zhao 2018]
- 3 (purified recombinant enzyme, 75°C, 10 h, 65% activity remaining); Sulfurisphaera tokodaii [Zhao 2018]
- 4 (purified recombinant enzyme, 75°C, 10 h, 90% activity remaining); Sulfurisphaera tokodaii [Zhao 2018]
- 4-10 (stable); Saccharolobus solfataricus [Kato 1996b, Kato 1999]
- 4.5-11 (24 h, stable); Saccharolobus solfataricus [Fang 2004]
- 4.5-9.5 (4°C, 24 h, stable); Sulfolobus acidocaldarius, Saccharolobus shibatae [Nakada 1996, Di Lernia 1998]
- 6-9.5 (4°C, 24 h, stable); Arthrobacter sp. [Nakada 1995]

Thermal stability:
- 100 °C (1 h, 65% loss of activity); Sulfolobus acidocaldarius [Gueguen 2001]
- 40 °C (60 min, stable up to); Arthrobacter sp. [Nakada 1995]
- 60-75 °C (temperature stability of recombinant SEB24 and SP3.5, both of them have a half-life of 12 h at 75°C. The half-lives of SEB24 and SP3.5 at 60°C are 6 d and 6.5 d, respectively. SP3.5 and SEB24 retain 80% and 97% of their original activity after incubation for 2 days at 60°C); Sulfolobus acidocaldarius [Han 2017]
- 70 °C (48 h, 80% residual activity); Metallosphaera hakonensis [Seo 2007]
- 70-80 °C (the MTSH fusion enzyme exhibits a high degree of thermostability, retaining 80% of the activity when pre-incubated at 70°C for 48 h, the stability is gradually abolished by incubating the fusion enzyme at above 80°C for 30 min); Metallosphaera hakonensis [Seo 2008]
- 75 °C (MTS proves stable at 75°C for more than 24 h, with a half life of about 50 h); Saccharolobus solfataricus [Cimini 2008]
- 75-85 °C (purified recombinant enzyme, pH 5.0, 10 h, highly stable); Sulfurisphaera tokodaii [Zhao 2018]
- 80 °C (2 h, activity remains unchanged); Saccharolobus solfataricus [Fang 2004]
- 80 °C (72 h, citrate-phosphate buffer, 38% loss of activity); Sulfolobus acidocaldarius [Gueguen 2001]
- 85 °C (2 h, 45% loss of activity); Saccharolobus solfataricus [Fang 2004]
- 85 °C (6 h, 9% loss of activity); Saccharolobus solfataricus [Kato 1996a, Kato 1996b, Kato 1999]
- 85 °C (60 min, stable up to); Sulfolobus acidocaldarius [Nakada 1996]
- 85 °C (activity is gradually abolished); Metallosphaera hakonensis [Seo 2007]
- 85 °C (pH 4.5, 120 min, about 10% loss of activity); Saccharolobus shibatae [Di Lernia 1998]
- 90 °C (1 h, 30% loss of activity); Sulfolobus acidocaldarius [Gueguen 2001]
- 95 °C (2 h, 90% loss of activity); Saccharolobus solfataricus [Fang 2004]
- 95 °C (purified recombinant enzyme, pH 5.0, 8 h, 60% activity remaining); Sulfurisphaera tokodaii [Zhao 2018]

Crystal structure:
- hanging drop vapor diffusion method, using 0.2 M potassium sodium tartrate tetrahydrate, 20% (w/v) polyethylene glycol 3350; Sulfurisphaera tokodaii [Cielo 2010]
- hanging-drop vapour-diffusion method at 4°C. The chemical modification of this enzyme by reductive methylation of lysine residues significantly improves the crystal quality for X-ray diffraction experiments. The crystals of the modified enzyme belong to orthorhombic space group P2(1)2(1)2(1), with unit-cell parameters a = 56.70, b = 140.1, c = 205.2 A measured at cryo-temperature, and are found to contain two enzyme molecules per asymmetric unit; Sulfolobus acidocaldarius [Kobayashi 1999]
- recombinant enzyme expressed in Escherichia coli, hanging-drop vapour-diffusion method, chemical modification of this enzyme by reductive methylation of lysine residues significantly improves the crystal quality for X-ray diffraction experiments; Sulfolobus acidocaldarius [Kobayashi 1999]

Cloning:
- cloned from the genomic DNA of Sulfolobus solfataricus ATCC 35092 to an expression vector with a T7 lac promoter and then expressed in Escherichia coli; Saccharolobus solfataricus [Fang 2004]
- expressed in Escherichia coli BL21 cells; Sulfurisphaera tokodaii [Cielo 2010]
- expressed in Escherichia coli BL21(DE3) cells; Nostoc flagelliforme [Wu 2010]
- expressed in Escherichia coli BL21(DE3)pLysS cells; Actinoplanes sp. [Lee 2008]
- expressed in Escherichia coli BL21(DE3)pLysS cells as fusion enzyme with maltooligosyltrehalose trehalohydrolase; Metallosphaera hakonensis [Seo 2008]
- expressed in Lactococcus lactis strain NZ9000; Saccharolobus solfataricus [Cimini 2008]
- expression in Escherichia coli; Saccharolobus solfataricus, Metallosphaera hakonensis [Fang 2006, Seo 2007, Kato 1999]
- gene mts, DNA and amino acid sequence determination and analysis, expression analysis; Nostoc flagelliforme [Shuangxiu 2011]
- gene treY, recombinant expression of His-tagged enzyme in Escherichia coli strain BL21 CodonPlus(DE3)-RIL; Sulfurisphaera tokodaii [Zhao 2018]
- inserted into an expression vector, pBV220, to yield the recombinant plasmid pSBGT1. MTSase gene in pBSGT1 is expressed in Escherichia coli; Saccharolobus shibatae [Chen 2000]
- overexpression in Escherichia coli using the T7-expression system; Sulfolobus acidocaldarius [Gueguen 2001]
- overexpression of enzyme and maltooligosyltrehalose trehalohydrolase alone or with UPD-glucose pyrophosphorylase in a synthetic operon to improve trehalose production in Escherichia coli; Corynebacterium glutamicum [Carpinelli 2006]
- the gene of maltooligosyltrehalose synthase is amplified by PCR. The primers are designed according to the published sequence of homologous gene from Sulfolobus acidocaldarius ATCC33909. This gene is inserted into the plasmid pBV220 and the resultant recombinant plasmid pBV220-GT is transformed to Escherichia coli DH5 alpha; Sulfolobus acidocaldarius [Wang 2001]
- two synthetic genes encoding the MTSase from Sulfolobus acidocaldarius strain ATCC 33909 are synthesized, recombinant expression of codon-optimized enzyme in Pichia pastoris strain KM71 (protein SP3.5) and in Escherichia coli strain BL21(DE3) (protein SEB24), method evaluation and optimization, overview; Sulfolobus acidocaldarius [Han 2017]
- wild-type and mutant enzymes are expressed in Escherichia coli Rosetta (DE3); Saccharolobus solfataricus [Tseng 2014]

Purification:
- gel filtration; Saccharolobus solfataricus [Cimini 2008]
- Ni-NTA column chromatography; Actinoplanes sp. [Lee 2008]
- Ni2+-NTA-agarose column chromatography; Nostoc flagelliforme [Wu 2010]
- recombinant enzyme 4.6fold from Pichia pastoris strain KM71. and 5.6fold from Escherichia coli strain BL21(DE3), by ammonium sulfate fractionation, dialysis, and anion exchange chromatography; Sulfolobus acidocaldarius [Han 2017]
- recombinant enzyme expressed in Escherichia coli; Sulfolobus acidocaldarius [Kobayashi 1999]
- recombinant His-tagged enzyme from Escherichia coli strain BL21 CodonPlus(DE3)-RIL by nickel affinity chromatography to homogeneity; Sulfurisphaera tokodaii [Zhao 2018]
- recombinant wild-type and mutants; Saccharolobus solfataricus [Fang 2006]
- Resource ISO column chromatography, Resource Q column chromatography, and Superdex 200 gel filtration; Sulfurisphaera tokodaii [Cielo 2010]

Application:
- synthesis (conditions for the production of trehalose from starch by thermostable maltooligosyl trehalose synthase and maltooligosyl trehalose trehalohydrolase from Sulfolubus acidocaldarius ATCC 33909); Sulfolobus acidocaldarius [Mukai 1997]
- synthesis (overexpression of the enzyme treY gene and the treY/treZ synthetic operon encoding enzyme and maltooligosyltrehalose trehalohydrolase significantly increases maltooligosyltrehalose synthase activity, the rate-limiting step, and improves the specific productivity and the final titer of trehalose. Furthermore, a strong decrease is noted in glycogen accumulation. Expression of UDP-glucose pyrophosphorylase/maltooligosyltrehalose synthase and UDP-glucose pyrophosphorylase/maltooligosyltrehalose synthase/maltooligosyltrehalose trehalohydrolase synthetic operons shows a partial recovery in the intracellular glycogen levels and a significant improvement in both intra- and extracellular trehalose content); Corynebacterium glutamicum [Carpinelli 2006]
- synthesis (production of trehalose by enzyme plus maltooligosyltrehalose trehalohydrolase is increased in presence of 4-alpha-glucanotransferase, converting 70% of maltopentaose into trehalose after 6 h, while 60% is converted without 4-alpha-glucanotransferase); Metallosphaera hakonensis [Seo 2007]
- synthesis (trehalose production from starch); Saccharolobus solfataricus [Kato 1999]

Names used:
- maltooligosyl trehalose synthase; Sulfolobus acidocaldarius, Sulfurisphaera tokodaii, Saccharolobus shibatae [Kobayashi 1999, Cielo 2010, Chen 2000, Zhao 2018]
- maltooligosyl-trehalose synthase; Saccharolobus solfataricus [Cimini 2008]
- maltooligosyltrehalose synthase; Bradyrhizobium japonicum, Saccharolobus solfataricus, Actinoplanes sp., Anabaena sp., Metallosphaera hakonensis, Nostoc flagelliforme, Sulfolobus acidocaldarius, Brevibacterium helvolum [Streeter 2006, Fang 2006, Lee 2008, Asthana 2008, Fang 2008, Seo 2008, Wu 2010, Shuangxiu 2011, Wang 2001, Tseng 2014, Joo 2014, Han 2017]
- MOTS; Bradyrhizobium japonicum [Streeter 2006]
- MTS; Saccharolobus solfataricus, Metallosphaera hakonensis, Nostoc flagelliforme, Brevibacterium helvolum [Cimini 2008, Seo 2008, Wu 2010, Shuangxiu 2011, Joo 2014]
- MTSase; Sulfolobus acidocaldarius, Anabaena sp., Saccharolobus solfataricus, Sulfurisphaera tokodaii, Saccharolobus shibatae [Kobayashi 1999, Asthana 2008, Fang 2008, Cielo 2010, Wang 2001, Chen 2000, Tseng 2014, Zhao 2018, Han 2017]
- MTSH; Brevibacterium helvolum [Joo 2014]
- MTSH (fusion enzyme consisting of maltooligosyltrehalose synthase and maltooligosyltrehalose trehalohydrolase); Metallosphaera hakonensis [Seo 2008]
- protein ST0929; Sulfurisphaera tokodaii [Cielo 2010]
- SEB24; Sulfolobus acidocaldarius [Han 2017]
- SP3.5; Sulfolobus acidocaldarius [Han 2017]
- SSO2095 (locus name); Saccharolobus solfataricus [Tseng 2014, Fang 2004]
- SsTDFE; Saccharolobus shibatae [Di Lernia 1998]
- TDFE; Saccharolobus solfataricus [Fang 2004]
- trehalosyl dextrin-forming enzyme; Saccharolobus solfataricus, Saccharolobus shibatae [Fang 2004, Di Lernia 1998]
- TreY; Actinoplanes sp., Saccharolobus solfataricus, Sulfolobus acidocaldarius [Lee 2008, Fang 2004, Han 2017]

References:
[Nakada 1995] Nakada, T.; Maruta, K.; Tsusaki, K.; Kubota, M.; Chaen, H.; Sugimoto, T.; Kurimoto, M.; Tsujisaka, Y. Purification and properties of a novel enzyme, maltooligosyl trehalose synthase, from Arthrobacter sp. Q36 (1995), Biosci. Biotechnol. Biochem., 59, 2210-2214.
[Kato 1996a] Kato, M.; Miura, Y.; Kettoku, M.; Shindo, K.; Iwamatsu, A.; Kobayashi, M. Purification and characterization of new trehalose-producing enzymes isolated from the hyperthermophilic archae, Sulfolobus sulfataricus KM1 (1996), Biosci. Biotechnol. Biochem., 60, 546-550.
[Nakada 1996] Nakada, T.; Ikegami, S.; Chaen, H.; Kubota, M.; Fukuda, S.; Sugimoto, T.; Kurimoto, M.; Tsujisaka, Y. Purification and characterization of thermostable maltooligosyl trehalose synthase from the thermoacidophilic archaebacterium Sulfolobus acidocaldarius (1996), Biosci. Biotechnol. Biochem., 60, 263-266.
[Kobayashi 1999] Kobayashi, M.; Kubota, M.; Matsuura, Y. Crystallization and improvement of crystal quality for X-ray diffraction of maltooligosyl trehalose synthase by reductive methylation of lysine residues (1999), Acta Crystallogr. Sect. D, 55, 931-933.
[Gueguen 2001] Gueguen, Y.; Rolland, J.L.; Schroeck, S.; Flament, D.; Defretin, S.; Saniez, M.H.; Dietrich, J. Characterization of the maltooligosyl trehalose synthase from the thermophilic archaeon Sulfolobus acidocaldarius (2001), FEMS Microbiol. Lett., 194, 201-206.
[Carpinelli 2006] Carpinelli, J.; Kraemer, R.; Agosin, E. Metabolic engineering of Corynebacterium glutamicum for trehalose overproduction: role of the TreYZ trehalose biosynthetic pathway (2006), Appl. Environ. Microbiol., 72, 1949-1955.
[Streeter 2006] Streeter, J.G.; Gomez, M.L. Three enzymes for trehalose synthesis in Bradyrhizobium cultured bacteria and in bacteroids from soybean nodules (2006), Appl. Environ. Microbiol., 72, 4250-4255.
[Fang 2006] Fang, T.; Tseng, W.; Chung, Y.; Pan, C. Mutations on aromatic residues of the active site to alter selectivity of the Sulfolobus solfataricus maltooligosyltrehalose synthase (2006), J. Agric. Food Chem., 54, 3585-3590.
[Fang 2007] Fang, T.Y.; Tseng, W.C.; Pan, C.H.; Chun, Y.T.; Wang, M.Y. Protein engineering of Sulfolobus solfataricus maltooligosyltrehalose synthase to alter its selectivity (2007), J. Agric. Food Chem., 55, 5588-5594.
[Maruta 2006] Maruta, K.; Kubota, M.; Yamashita, H.; Nishimoto, T.; Chaen, H.; Fukuda, S. Creation of a novel hydrolase by site-directed mutagenesis of malto-oligosyltrehalose synthase (2006), J. Appl. Glycosci., 53, 199-203.
[Seo 2007] Seo, J.S.; An, J.H.; Baik, M.Y.; Park, C.S.; Cheong, J.J.; Moon, T.W.; Park, K.H.; Choi, Y.D.; Kim, C.H. Molecular cloning and characterization of trehalose biosynthesis genes from hyperthermophilic archaebacterium Metallosphaera hakonesis (2007), J. Microbiol. Biotechnol., 17, 123-129.
[Lee 2008] Lee, J.S.; Hai, T.; Pape, H.; Kim, T.J.; Suh, J.W. Three trehalose synthetic pathways in the acarbose-producing Actinoplanes sp. SN223/29 and evidence for the TreY role in biosynthesis of component C (2008), Appl. Microbiol. Biotechnol., 80, 767-778.
[Asthana 2008] Asthana, R.K.; Nigam, S.; Maurya, A.; Kayastha, A.M.; Singh, S.P. Trehalose-producing enzymes MTSase and MTHase in Anabaena 7120 under NaCl stress (2008), Curr. Microbiol., 56, 429-435.
[Fang 2008] Fang, T.Y.; Tseng, W.C.; Shih, T.Y.; Wang, M.Y. Identification of the essential catalytic residues and selectivity-related residues of maltooligosyltrehalose trehalohydrolase from the thermophilic archaeon Sulfolobus solfataricus ATCC 35092 (2008), J. Agric. Food Chem., 56, 5628-5633.
[Cimini 2008] Cimini, D.; De Rosa, M.; Panariello, A.; Morelli, V.; Schiraldi, C. Production of a thermophilic maltooligosyl-trehalose synthase in Lactococcus lactis (2008), J. Ind. Microbiol. Biotechnol., 35, 1079-1083.
[Seo 2008] Seo, J.S.; An, J.H.; Cheong, J.J.; Choi, Y.D.; Kim, C.H. Bifunctional recombinant fusion enzyme between maltooligosyltrehalose synthase and maltooligosyltrehalose trehalohydrolase of thermophilic microorganism Metallosphaera hakonensis (2008), J. Microbiol. Biotechnol., 18, 1544-1549.
[Wu 2010] Wu, S.; Shen, R.; Zhang, X.; Wang, Q. Molecular cloning and characterization of maltooligosyltrehalose synthase gene from Nostoc flagelliforme (2010), J. Microbiol. Biotechnol., 20, 579-586.
[Cielo 2010] Cielo, C.B.; Okazaki, S.; Suzuki, A.; Mizushima, T.; Masui, R.; Kuramitsu, S.; Yamane, T. Structure of ST0929, a putative glycosyl transferase from Sulfolobus tokodaii (2010), Acta Crystallogr. Sect. F, 66, 397-400.
[Shuangxiu 2011] Shuangxiu, W.; He, L.; Shen, R.; Zhang, X.; Wang, Q. Molecular cloning of maltooligosyltrehalose trehalohydrolase gene from Nostoc flagelliforme and trehalose-related response to stresses (2011), J. Microbiol. Biotechnol., 21, 830-837.
[Wang 2001] Wang, H.; Chen, W.; Wu, J.; Jin, C. Cloning and expression of maltooligosyltrehalose synthase from Sulfolobus acidocaldarius in Escherichia coli (2001), Sheng Wu Gong Cheng Xue Bao, 17, 339-341.
[Chen 2000] Chen, W.; Liu, L.; Sun, P.; Jin, C. Cloning and expression of the gene encoding maltoologosyl trehalose synthase from Sulfolobus shibatae in E. coli (2000), Wei Sheng Wu Xue Bao, 40, 57-61.
[Kato 1996b] Kato, M.; Miura, Y.; Kettoku, M.; Shindo, K.; Iwamatsu, A.; Kobayashi, K. Reaction mechanism of a new glycosyltrehalose-producing enzyme isolated from the hyperthermophilic archaeum, Sulfolobus solfataricus KM1 (1996), Biosci. Biotechnol. Biochem., 60, 921-924.
[Kato 1999] Kato, M. Trehalose production with a new enzymatic system from Sulfolobus solfataricus KM1 (1999), J. Mol. Catal. B, 6, 223-233.
[Mukai 1997] Mukai, K.; Tabuchi, A.; Nakada, T.; Shibuya, T.; Chaen, H.; Fukuda, S.; Kurimoto, M.; Tsujisaka, O.; Production of Trehalose from Starch by Thermostable Enzymes from Sulfolobus acidocaldarius (1997), Starch, 49, 26-30.
[Tseng 2014] Tseng, W.C.; Lin, C.R.; Hung, X.G.;, Wei, T.Y.; Chen, Y.C.; Fang, T.Y. Identification of substrate-binding and selectivity-related residues of maltooligosyltrehalose synthase from the thermophilic archaeon Sulfolobus solfataricus ATCC 35092 (2014), Enzyme Microb. Technol., 56, 53-59.
[Fang 2004] Fang, T.Y.; Hung, X.G.; Shih, T.Y.; Tseng, W.C. Characterization of the trehalosyl dextrin-forming enzyme from the thermophilic archaeon Sulfolobus solfataricus ATCC 35092 (2004), Extremophiles, 8, 335-343 .
[Joo 2014] Joo, J.; Choi, H.J.; Lee, Y.H.; Lee, S.; Lee, C.H.; Kim, C.H.; Cheong, J.J.; Choi, Y.D.; Song, S.I. Over-expression of BvMTSH, a fusion gene for maltooligosyltrehalose synthase and maltooligosyltrehalose trehalohydrolase, enhances drought tolerance in transgenic rice (2014), BMB Rep., 47, 27-32.
[Di Lernia 1998] Di Lernia, I.; Morana, A.; Ottombrino, A.; Fusco, S.; Rossi, M.; De Rosa, M. Enzymes from Sulfolobus shibatae for the production of trehalose and glucose from starch (1998), Extremophiles, 2, 409-416.
[Zhao 2018] Zhao, M.; Xu, X.; Yang, S.; Liu, T.; Liu, B. Cloning, expression and characterization of the maltooligosyl trehalose synthase from the archaeon Sulfolobus tokodaii (2018), Pak. J. Pharm. Sci., 31, 599-601 .
[Han 2017] Han, C.; Su, L.; Hong, R.; Wu, S.; Wu, J. A comparative study of maltooligosyltrehalose synthase from Sulfolobus acidocaldarius expressed in Pichia pastoris and Escherichia coli (2017), Process Biochem., 60, 35-41 .